EC 3.1.4.1: phosphodiesterase I (BRENDA) (part 10 of 11)
Reaction: [nucleotide]n + H2O = [nucleotide]m + Nucleotide

pH optimum:
- 10-10.5; Rattus norvegicus [Futai 1967]
- 10.2; Nostoc oryzae [Singh 2006]
- 5; Aspergillus niger, Hordeum vulgare [Fujimoto 1977, Deoda 2003, Dhule 2006]
- 5 (immobilized enzyme); Penicillium sp. [Keller 1987]
- 5.5 (native enzyme); Penicillium sp. [Keller 1987]
- 5.6 (FS-44, 5'-PDase activity of bifunctional enzyme: cyclic-ribonucleotide phosphomutase-5'-phosphodiesterase); Aspergillus niger [Chohnan 1994]
- 6.8 (assay at); Oryza sativa [Kaneko 2011]
- 7 (assay at); Homo sapiens [Traini 2014]
- 7-9; Halobacterium salinarum, Beta vulgaris, Hordeum vulgare, Nicotiana tabacum, Avena sativa, Daucus carota [Fitt 1979, Wilson 1975]
- 7.5 (assay at); Homo sapiens, Gallus gallus [Shimizu 2009, Lebedeva 2011, Conda-Sheridan 2013, Lebedeva 2012, Lebedeva 2013, Murai 2012, Lv 2014]
- 7.5 (phosphomonoesterase activity, assay at); Acetivibrio thermocellus [Keppetipola 2007]
- 8; Lactobacillus acidophilus, Flammulina velutipes [Sabatini 1969, Kurosawa 1984]
- 8 (assay at); Homo sapiens [Perego 2011]
- 8 (phosphodiesterase activity, assay at); Acetivibrio thermocellus [Keppetipola 2007]
- 8-9; Homo sapiens [Luthje 1985]
- 8.5; Rattus norvegicus [Cameselle 1984]
- 8.5 (assay at); Homo sapiens [Nadel 2014]
- 8.9; Homo sapiens, Rattus norvegicus [Sakura 1998, Ruecker 2007]
- 9; Rattus norvegicus [Asensio 2007]
- 9-10; Rattus norvegicus [Yano 1985]
- 9-10.5; Lupinus luteus [Jakubowski 1983]
- 9-9.1; Homo sapiens, Rattus norvegicus, Sus scrofa [Ito 1987, Razzell 1961a, Razzell 1961b]
- 9-9.1 (nucleotide pyrophosphatase/phosphodiesterase I); Rattus norvegicus [Lopez-Gomez 1998]
- 9-9.5; Daucus carota [Harvey 1970]
- 9.2; Beta vulgaris [Lerch 1972]
- 9.3; Avena sativa [Udvardy 1970]
- 9.4-9.8; Methanocaldococcus jannaschii [Chen 2004]
- 9.5; Hordeum vulgare [Wang 1993]
- 9.5-9.6; Bos taurus [Kanno 1989]

pH range:
- 10-10.2 (narrow); Nostoc oryzae [Singh 2006]
- 5 (above, loss in activity below pH 5); Beta vulgaris [Lerch 1972]
- 5.5 (above, the activity of phosphodiesterase increases continuously with increasing pH, from zero activity below pH 5.5); Lupinus luteus [Jakubowski 1983]
- 6-9.5; Sus scrofa [Razzell 1963]
- 6.5-9; Rattus norvegicus [Asensio 2007]
- 7 (at pH 7.0 less than 10% activity of that at pH 8.5); Rattus norvegicus [Cameselle 1984]
- 7-9; Lactobacillus acidophilus [Sabatini 1969]
- 7.5-10.5; Sus scrofa [Razzell 1961b]
- 7.9-10.5; Beta vulgaris [Lerch 1972]
- 8-11; Rattus norvegicus [Futai 1967]

Temperature optimum:
- 22 °C (assay at room temperature); Homo sapiens [Conda-Sheridan 2013, Lv 2014]
- 25 °C (assay at); Gallus gallus, Homo sapiens [Murai 2012]
- 30 °C; Halobacterium salinarum [Fitt 1979]
- 30 °C (assay at); Homo sapiens [Shimizu 2009]
- 37 °C; Lactobacillus acidophilus [Sabatini 1969]
- 37 °C (assay at); Bos taurus, Mus musculus, Homo sapiens, Rattus norvegicus, Oryza sativa [Laddha 2009, Cygnar 2009, Perego 2011, Aerts 2011, Lebedeva 2011, Kaneko 2011, Lebedeva 2012, Lebedeva 2013, Traini 2014, Nadel 2014]
- 38 °C; Nostoc oryzae [Singh 2006]
- 55-65 °C; Sus scrofa [Razzell 1961b]
- 60 °C; Penicillium sp., Hordeum vulgare [Keller 1987, Dhule 2006]
- 60 °C (FS-44, 5'-PDase activity of bifunctional enzyme: cyclic-ribonucleotide phosphomutase-5'-phosphodiesterase); Aspergillus niger [Chohnan 1994]
- 70 °C; Aspergillus niger [Fujimoto 1977]

Temperature range:
- 25-55 °C (activities at 25°C: 58%, at 55°C: 16%, respectively, of that at 37°C); Lactobacillus acidophilus [Sabatini 1969]
- 35-40 °C; Nostoc oryzae [Singh 2006]
- 35-70 °C; Sus scrofa [Razzell 1961b]

pH stability:
- 2-6 (FS-44: bifunctional enzyme: cyclic-ribonucleotide phosphomutase-5'-phosphodiesterase, stable between); Aspergillus niger [Chohnan 1994]
- 3-11 (stable between); Homo sapiens [Ito 1987]
- 3.3-5.3 (stable between); Aspergillus niger [Fujimoto 1977]
- 5 (immobilized enzyme very stable at); Penicillium sp. [Keller 1987]
- 5 (inactivation below); Sus scrofa [Razzell 1961b]
- 5 (inactivation below, unstable near isoelectric point of 3.85); Beta vulgaris [Lerch 1972]
- 5.1 (stable above in cold, but rapidly and apparently irreversibly inactivated at pH 4.5); Sus scrofa [Razzell 1963]
- 5.5-6.5 (stable between); Flammulina velutipes [Kurosawa 1984]
- 6-10 (stable between); Sus scrofa [Razzell 1961b]
- 9 (stable at); Beta vulgaris [Lerch 1972]

Thermal stability:
- PC-1, nucleotide pyrophosphatase/phosphodiesterase I: EDTA favors thermal inactivation, divalent cations protect from thermal inactivation; Rattus norvegicus [Lopez-Gomez 1998]
- enzyme is heat labile; Rattus norvegicus [Futai 1967]
- enzyme very heat labile without Zn2+; Homo sapiens [Maruyama 1993b]
- stable; Hordeum vulgare [Deoda 2003]
- 40 °C (below, stable for 30 min. below 40øC); Flammulina velutipes [Kurosawa 1984]
- 50 °C (15 min at 50°C: activity completely lost); Flammulina velutipes [Kurosawa 1984]
- 50 °C (below, enzyme is heat labile); Rattus norvegicus [Futai 1967]
- 50 °C (up to, metal-free enzyme is less heat stable than the native enzyme, the stability of the metal-free enzyme is restored to the level of the native enzyme by Zn2+ or Co2+); Homo sapiens [Ito 1987]
- 60 °C (FS-44: bifunctional enzyme: cyclic-ribonucleotide phosphomutase-5'-phosphodiesterase, stable up to); Aspergillus niger [Chohnan 1994]
- 60 °C (enzyme preincubated with Zn2+, 50% of activity remained at, in the absence of Zn2+, no activity remained at); Homo sapiens [Maruyama 1993b]
- 60 °C (immobilized enzyme very stable at); Penicillium sp. [Keller 1987]
- 60 °C (stable at, without loss of activity); Daucus carota [Harvey 1970]
- 60 °C (stable below); Aspergillus niger [Fujimoto 1977]
- 66 °C (stable below); Sus scrofa [Razzell 1961b]
- 70 °C (pH 7.3, 5 min, complete loss of activity); Rattus norvegicus [Futai 1967]
- 80 °C (0.1 M Tris-acetate buffer, pH 6.8, 5 min: only 30% loss of original activity, enzyme shows considerable heat stability); Avena sativa [Udvardy 1970]
- 80 °C (up to); Beta vulgaris [Lerch 1972]

Stability:
- (NH4)2SO4 stabilizes; Halobacterium salinarum [Fitt 1979]
- Co2+ stabilizes; Homo sapiens [Ito 1987]
- dithiothreitol stabilizes; Lactobacillus acidophilus [Sabatini 1969]
- dithiothreitol stabilizes, the absence of dithiothreitol during purification results in rapid inactivation; Mus musculus [Fukazawa 1985]
- enzyme extracted with Triton-X-100 is unstable; Homo sapiens [Maruyama 1993b]
- glycerol, 15%, stabilizes; Homo sapiens [Maruyama 1993b]
- Mn2+ stabilizes; Halobacterium salinarum [Fitt 1979]
- Mn2+ stabilizes, protects from irreversible inactivation: activity lost irreversibly when the enzyme preparation is dialyzed for 2 h against buffer that does not contain Mn2+; Lactobacillus acidophilus [Sabatini 1969]
- much enzyme activity is lost upon dialysis of the preparation against destilled water; Avena sativa [Udvardy 1970]
- PC-1, nucleotide pyrophosphatase/phosphodiesterase I, divalent cations protect from thermal inactivation; Rattus norvegicus [Lopez-Gomez 1998]
- repeated freezing and thawing inactivate phosphodiesterase; Avena sativa [Udvardy 1970]
- stable; Escherichia coli, Methanocaldococcus jannaschii [Kuznetsova 2005, Chen 2004]
- Zn2+ stabilizes; Homo sapiens, Penicillium sp. [Ito 1987, Keller 1987, Maruyama 1993b]
- Zn2+ stabilizes, enzyme is very unstable in the absence of Zn2+; Flammulina velutipes [Kurosawa 1984]

Storage:
- -20°C, 0.01 M Tris-HCl, pH 7.6, 0.5 M KCl; Daucus carota [Harvey 1970]
- 4-5°C, dilute solution, loses about 5% of activity per week; Halobacterium salinarum [Fitt 1979]
- 4oC, 5% glycerol, 0.5 M NaCl, pH 7.5, no loss in activity after several months; Escherichia coli [Kuznetsova 2005]
- 4°C, 5% glycerol, 0.5 M NaCl, pH 7.5, no loss in activity after several months; Escherichia coli, Methanocaldococcus jannaschii [Kuznetsova 2005, Chen 2004]
- frozen, several months without loss of activity; Beta vulgaris [Lerch 1972]
- nucleotide pyrophosphatase/phosphodiesterase I, -20øC, 1 mg/ml bovine serum albumin, stable for at least 1 year; Rattus norvegicus [Lopez-Gomez 1998]
- nucleotide pyrophosphatase/phosphodiesterase I, once thawed, 4øC, 1 mg/ml bovine serum albumin, stable for at least 1 month; Rattus norvegicus [Lopez-Gomez 1998]
- PC-1, -20øC, 150 mM NaCl; Rattus norvegicus [Uriarte 1995]

Organic solvents:
- Acetone (phosphodiesterase I is destroyed during preparation of an acetone powder); Rattus norvegicus [Razzell 1961a]

Crystal structure:
- 2.25 A resolution, in presence and absence of sulfate inhibitor. Protein has a beta-sandwich architecture and is a tetramer with two zinc ions per active site; Escherichia coli [Miller 2007]

Cloning:
- both Msx2 and Runx2 are recruited to a conserved core Msx2 binding site within the PC-1 gene promoter upon FGF2 stimulation, promoter analysis, overview; Homo sapiens [Li 2010]
- cDNA encoding PC-1; Mus musculus, Homo sapiens [Belli 1993, Belli 1994, Rebbe 1991]
- DNA and amino acid sequence determination and analysis; Oryza sativa [Kaneko 2011]
- DNA and amino acid sequence determination and analysis, expression of GFP-tagged full-length isozyme NPP1 and truncated mutants in Oryza sativa cells; Oryza sativa [Kaneko 2011]
- expressed in Escherichia coli BL21(DE3) cells; Homo sapiens [Li-Zhulanov 2018]
- expressed in Escherichia coli Tuner(DE3) cells; Rhizobium leguminosarum [Jonas 2008]
- expressed in HEK293 cells; Homo sapiens [Cuya 2016]
- expressed in Mus musculus, PC-1 overexpression impairs insulin stimulation of insulin receptor activation and downstream signalling, when PC-1 is overexpressed it inhibits insulin-induced insulin receptor beta-subunit tyrosine kinase activity.; Homo sapiens [Goldfine 2008]
- expression in HEK-293 cells and HCT116 cells, quantitative real-time RT-PCR expression analysis; Homo sapiens [Fehr 2010]
- full open reading frames for PDE1C1 and PDE1C3 are cloned; Homo sapiens [Shimizu 2009]
- gene At5g15170 or AtTDP, DNA and amino acid sequence determination and analysis, expression of GFP-tagged AtTDP in Arabidopsis thaliana plants; Arabidopsis thaliana [Lee 2010]
- gene gkt, DNA and amino acid sequence determination and analysis; Drosophila melanogaster [Guo 2014]
- gene LdTdp1, DNA and amino acid sequence determination and analysis; Leishmania donovani [Banerjee 2010]
- gene SMPDL3A, quantitative real-time PCR expression analysis, recombinant His-tagged enzyme expression in CHO cells and secretion to the culture medium; Homo sapiens [Traini 2014]
- nucleotide pyrophosphatase/alkaline phosphodiesterase I, transformed into Escherichia coli; Mus musculus [Rebbe 1991]
- overexpression of the enzyme in HEK293 cells and CHL cells leads to increase resistance to camptothecin-induced DNA damage; Homo sapiens [Comeaux 2014]
- PC-1, expression in COS cells and in mouse L cells; Mus musculus, Homo sapiens [Belli 1994]
- recombinant expression in and functional complementation of Tdp1-knock-out Gallus gallus DT40 cells. The chicken Tdp1-/- cells complemented with human enzyme show a similar amount of TDP1 protein expression compared with human 293T cells; Homo sapiens [Murai 2012]
- recombinant expression of His-tagged enzyme; Homo sapiens [Lebedeva 2013]
- recombinant expression of His-tagged wild-type and mutant enzymes; Homo sapiens [Lebedeva 2012]
- recombinant expression of Homo sapiens enzyme and functional complementation of Tdp1-knock-out Gallus gallus DT40 cells; Gallus gallus [Murai 2012]
- TDP1 overexpression in U2-OS cells; Homo sapiens [Perego 2011]

Purification:
- calf; Bos taurus [Maruyama 1993a, Kelly 1975]
- FS-44: bifunctional enzyme: cyclic-ribonucleotide phosphomutase-5'-phosphodiesterase; Aspergillus niger [Chohnan 1994]
- kidney; Sus scrofa [Razzell 1963]
- liver; Rattus norvegicus [Yano 1985]
- Ni-chelating resin column chromatography and phosphocellulose P11 column chromatography; Homo sapiens [Li-Zhulanov 2018]
- Ni-chelating resin column chromatography and phosphocellulose P11 column chromatography, and Superdex 200 gel filtration; Homo sapiens [Zakharenko 2015]
- partial; Rattus norvegicus, Physarum polycephalum, Lactobacillus acidophilus, Hordeum vulgare [Futai 1967, Robinson 1986, Sabatini 1969, Deoda 2003]
- partial, Aspergillus niger AHU 7117; Aspergillus niger [Fujimoto 1977]
- partial, kidney; Sus scrofa [Razzell 1961b]
- partial, liver; Mus musculus [Fukazawa 1988, Fukazawa 1985]
- partial, lymphoblastoma L5178Y; Mus musculus [Fukazawa 1985]
- partial, milk fat globule membrane; Bos taurus [Kanno 1989]
- partial, mixture of 3'- and 5'-exonuclease; Halobacterium salinarum [Fitt 1979]
- partial, patients with neurofibromatosis; Homo sapiens [Maruyama 1993b]
- PC-1; Mus musculus [Rebbe 1991]
- PC-1, NPP/PDE, nucleotide pyrophosphatase/phosphodiesterase I; Rattus norvegicus [Lopez-Gomez 1998, Uriarte 1995]
- recombinant His-tagged enzyme by nickel affinity and phosphocellulose adsorption chromatography, to homogeneity; Homo sapiens [Lebedeva 2013]
- recombinant His-tagged enzyme from CHO cell culture medium by nickel affinity chromatography; Homo sapiens [Traini 2014]
- recombinant His-tagged wild-type and mutant enzymes byy nickel affinity and phosphocellulose adsorption chromatography, and for the wild-type enzyme further by gel filtration and heparin affinity chromatography, to homogeneity; Homo sapiens [Lebedeva 2012]
- recombinant Tdp1 is purified to homogeneity; Homo sapiens [Lebedeva 2011]
- SP-Sepharose column chromatography and Flag M2 affinity matrix chromatography; Saccharomyces cerevisiae [Comeaux 2015]
- Strep-tactin column chromatography and Superdex 200 gel filtration; Rhizobium leguminosarum [Jonas 2008]

Renaturation:
- reactivation of enzyme after treatment with EDTA requires Zn2+; Rattus norvegicus [Asensio 2007]

Application:
- analysis (enzyme system consisiting of phosphodiesterase and calf intestine alkaline phosphatese is used to examine the 3'-termini of strand break sites); Crotalus adamanteus [Akamatsu 2007]
- analysis (useful tool in nucleic acid research, characterization of oligonucleotides and as an aid in sequence analysis); Daucus carota [Harvey 1970]
- biotechnology (study on substrate specificity and structural requirements using synthetic oligonucleotide derivatives suitable for labeling of nucleic acids); Bos taurus, Crotalus atrox [Rosemeyer 2002]
- biotechnology (use of enzyme for direct detection of certain tandem DNA damage); Crotalus atrox [Bowman 2001]
- drug development (the enzyme is a a therapeutic target. It is of growing interesting in cancer treatment for its role in the repair of a variety of DNA adducts that are induced by chemotherapeutics); Homo sapiens [Comeaux 2014]
- drug development (the enzyme is a possible target for drug design in treatment of calcium pyrophosphate dehydrate deposition disease. PC-1 interferes with insulin receptor signaling, a link between mutations in PC-1 and insulin resistance. PC-1 inhibitors may therefore also have use in treating diabetic patients); Homo sapiens [Patel 2009]
- medicine (ectonucleotide pyrophospatase/phosphodiesterase and adenosine deaminase in the platelets and ectonucleotide pyrophospatase/phosphodiesterasein the serum are decreased in patients with uterine cervix neoplasia treated by conization or radiotherapy in relation to the control and non-treated group); Homo sapiens [Acosta Maldonado 2008]
- medicine (single nucleotide polymorphisms of the ENPP1 gene are associated with type 2 diabetic end-stage renal disease in African-Americans); Homo sapiens [Keene 2008]
- medicine (the enzyme is a promising and attractive target for cancer treatment); Homo sapiens [Lv 2014]
- medicine (the enzyme is a target for anticancer therapy); Saccharomyces cerevisiae [Rechkunova 2015]
- medicine (variants on the nucleotide pyrophosphatase/phosphodiesterase-1 gene are associated with obesity and insulin resistance, the ENPP1 rs997509T allele can predispose obese children to metabolic syndrome and mpaired glucose tolerance and this variant may drive the association between the ENPP1 121Q allele and insulin resistance); Homo sapiens [Santoro 2009]
- pharmacology (phosphodiesterase plays an important role in regulating cAMP and cGMP, und thus becomes an important site for the pharmacological intervention, i.e. Parkinson's disease, inhibition studies with theinopyrimidine fused quinazolines and pyridopyrimidine fused quinazolinones); Rattus norvegicus [Laddha 2009]
- pharmacology (phosphodiesterase plays an important role in regulating cAMP and cGMP, und thus becomes an important site for the pharmacological intervention, i.e. Parkinson's disease, inhibition studies with thienopyrimidine fused quinazolines and pyridopyrimidine fused quinazolinones); Bos taurus [Laddha 2009]
- synthesis (addition of autoclaved microbial cell suspensions to Catharanthus roseus cell cultures results in inhibition of growth with stimulation of enzyme production. A combination of Aleteromonas macleodii and 0.1% w/v alginate oligomers minimizes cell growth inhibition and enhances enzyme production 20times above control. Mixed alginate elecitors significantly promote phosphodiesterase production up to 120fold); Catharanthus roseus [Aoyagi 2006]
- synthesis (immobilized enzyme: production of 5'-ribonucleotides, starting substances for the preparation of food additives and drugs); Penicillium sp. [Keller 1987]
- synthesis (production of 5'-mononucleotides, degradation of 2',5'-dinucleotides in nuclease P1 digest of technical grade yeast RNA); Aspergillus niger [Fujimoto 1977]

References:
[Futai 1967] Futai, M.; Mizuno, D. A new phosphodiesterase forming nucleoside 5'-monophosphate from rat liver. Its partial purification and substrate specificity for nicotinamide adenine dinucleotide and oligonucleotides (1967), J. Biol. Chem., 242, 5301-5307.
[Sakura 1998] Sakura, H.; Nagashima, S.; Nakashima, A.; Maeda, M. Characterization of fetal serum 5'-nucleotide phosphodiesterase: A novel function as a platelet aggregation inhibitor in fetal circulation (1998), Thromb. Res., 91, 83-89.
[Kanno 1989] Kanno, C.; Ohmura, Y.; Yanagisawa, H. Comparative study of the enzymatic properties of phosphodiesterases I from the plasma membrane of lactating bovine mammary gland and bovine milk fat globule membrane (1989), Agric. Biol. Chem., 53, 607-613.
[Fukazawa 1988] Fukazawa, H.; Nishimura, T.; Tanaka, N.; Suzuki, H. 5'-Nucleotide phosphodiesterase and alkaline phosphatase in tumor cells: evidence for existence of novel species in the cytosol (1988), Biochim. Biophys. Acta, 966, 99-106.
[Fukazawa 1985] Fukazawa, H.; Suzuki, H.; Tanaka, N. A novel tumor-associated molecular species of 5'-nucleotide phosphodiesterase (1985), Biochem. Biophys. Res. Commun., 130, 1072-1077.
[Ito 1987] Ito, K.; Yamamoto, T.; Minamiura, N. Phosphodiesterase I in human urine: purification and characterization of the enzyme (1987), J. Biochem., 102, 359-367.
[Keller 1987] Keller, R.; Schlingmann, M.; Woernle, R. Production of 5'-ribonucleotides using immobilized 5'-phosphodiesterase (1987), Methods Enzymol., 136, 517-522.
[Robinson 1986] Robinson, A.K.; Barnes, L.D. Three diadenosine 5',5'''-P1,P4-tetraphosphate hydrolytic enzymes from Physarum polycephalum with differential effects by calcium: a specific dinucleoside polyphosphate pyrophosphohydrolase, a nucleotide pyrophosphatase, and a phosphodiesterase (1986), Arch. Biochem. Biophys., 248, 502-515.
[Jakubowski 1983] Jakubowski, H.; Guranowski, A. Enzymes hydrolyzing ApppA and/or AppppA in higher plants. Purification and some properties of diadenosine triphosphatase, diadenosine tetraphosphatase, and phosphodiesterase from yellow lupin (Lupinus luteus) seeds (1983), J. Biol. Chem., 258, 9982-9989.
[Fitt 1979] Fitt, P.S.; Baddoo, P. Separation and purification of the alkaline phosphatase and a phosphodiesterase from Halobacterium cutirubrum (1979), Biochem. J., 181, 347-353.
[Fujimoto 1977] Fujimoto, M.; Fujiyama, K.; Midorikawa, Y.; Fujishima, T.; Kuninaka, A.; Yoshino, H. Properties of 5'-phosphodiesterase from Aspergillus niger (1977), Agric. Biol. Chem., 41, 737-744.
[Lerch 1972] Lerch, B.; Wolf, G. Isolation of phosphodiesterase from sugar beet leaves (1972), Biochim. Biophys. Acta, 258, 206-218.
[Harvey 1970] Harvey, C.L.; Olson, K.C.; Wright, R. Further purification and properties of phosphodiesterase from the carrot (1970), Biochemistry, 9, 921-925.
[Razzell 1961a] Razzell, W.E. Tissue and intracellular distribution of two phophodiesterases (1961), J. Biol. Chem., 236, 3028-3030.
[Razzell 1961b] Razzell, W.E. Partial purification and properties of phosphodiesterase I from hog kidney (1961), J. Biol. Chem., 236, 3031-3036.
[Wang 1993] Wang, A.Y.; Juang, R.H.; Chang, C.T.; Sung, H.Y. Purification and characterization of 5'-phosphodiesterase from barley rootlets (1993), Biochem. Mol. Biol. Int., 29, 1095-1102.
[Maruyama 1993a] Maruyama, E.; Iwamatsu, A.; Takashima, S. Purification and amino acid microsequencing of alkaline phosphodiesterase I from calf kidney (1993), Biochem. Mol. Biol. Int., 29, 579-586.
[Maruyama 1993b] Maruyama, E.; Takashima, S. Characterization of over-expressed alkaline phosphodiesterase I in tumor-derived fibroblasts from patients with neurofibromatosis (1993), Cell Biochem. Funct., 11, 271-277.
[Chohnan 1994] Chohnan, S.; Nagata, T.; Midorikawa, Y. Purification and characterization of a novel bifunctional enzyme, cyclic-ribonucleotide phosphomutase-5'-phosphodiesterase, from Aspergillus niger (1994), Biosci. Biotechnol. Biochem., 58, 250-255.
[Belli 1993] Belli, S.I.; van Driel, I.R.; Goding, J.W. Identification and characterization of a soluble form of the plasma cell membrane glycoprotein PC-1 (5'-nucleotide phosphodiesterase) (1993), Eur. J. Biochem., 217, 421-428.
[Belli 1994] Belli, S.I.; Goding, J.W. Biochemical characterization of human PC-1, an enzyme possessing alkaline phosphodiesterase I and nucleotide pyrophosphatase activities (1994), Eur. J. Biochem., 226, 433-443.
[Lopez-Gomez 1998] Lopez-Gomez, J.; Costas, M.J.; Meireles Ribeiro, J.; Fernandez, A.; Romero, A.; Avalos, M.; Cameselle, J.C. Glycine-enhanced inhibition of rat liver nucleotide pyrophosphatase/phosphodiesterase-I by EDTA: a full account of the reported inhibition by commercial preparations of acidic fibroblast growth factor (FGF-1) (1998), FEBS Lett., 421, 77-79.
[Uriarte 1995] Uriarte, M.; Stalmans, W.; Hickman, S.; Bollen, M. Regulation of purified hepatic PC-1 (phosphodiesterase-I/nucleotide pyrophosphatase) by threonine auto(de)phosphorylation and by binding of acidic fibroblast growth factor (1995), Biochem. J., 306, 271-277.
[Rebbe 1991] Rebbe, N.F.; Tong, B.D.; Finley, E.M.; Hickman, S. Identification of nucleotide pyrophosphatase/alkaline phosphodiesterase I activity associated with the mouse plasma cell differentiation antigen PC-1 (1991), Proc. Natl. Acad. Sci. USA, 88, 5192-5196.
[Luthje 1985] Luthje, J.; Ogilvie, A. Catabolism of Ap3A and Ap4A in human plasma. Purification and characterization of a glycoprotein complex with 5'-nucleotide phosphodiesterase activity (1985), Eur. J. Biochem., 149, 119-127.
[Kelly 1975] Kelly, S.J.; Dardinger, D.E.; Butler, L.G. Hydrolysis of phosphonate esters catalyzed by 5'nucleotide phosphodiesterase (1975), Biochemistry, 14, 4983-4988.
[Udvardy 1970] Udvardy, J.; Marre, E.; Farkas, G.L. Purification and properties of a phosphodiesterase from Avena leaf tissues (1970), Biochim. Biophys. Acta, 206, 392-403.
[Sabatini 1969] Sabatini, Z.J.; Hotchkiss, R.D. Preparation of an exonuclease from Lactobacillus which releases 5'-mononucleotides from polynucleotides (1969), Biochemistry, 8, 4831-4837.
[Razzell 1963] Razzell, W.E. Phosphodiesterases (1963), Methods Enzymol., 6, 236-258.
[Yano 1985] Yano, T.; Funakoshi, I.; Yamashina, I. Purification and properties of nucleotide pyrophosphatase from human placenta (1985), J. Biochem., 98, 1097-1107.
[Wilson 1975] Wilson, C.M. Plant nucleases (1975), Annu. Rev. Plant Physiol., 26, 187-208.
[Kurosawa 1984] Kurosawa, S.i.; Hayashi, M.; Ishizawa, H. Purification and properties of alkaline phosphodiesterase from the fruit body of Flammulina velutipes (1984), Agric. Biol. Chem., 48, 299-305.
[Cameselle 1984] Cameselle, J.C.; Costas, M.J.; Sillero, M.A.G.; Sillero, A. Two low Km hydrolytic activities on dinucleoside 5',5'''-P1,P4-tetraphosphates in rat liver. Characterization as the specific dinucleoside tetraphosphatase and a phosphodiesterase-I-like enzyme (1984), J. Biol. Chem., 259, 2879-2885.
[Rosemeyer 2002] Rosemeyer, H.; Ramzaeva, N.; Becker, E.M.; Feiling, E.; Seela, F. Oligonucleotides incorporating 7-(aminoalkynyl)-7-deaza-2'-deoxyguanosines: duplex stability and phosphodiester hydrolysis by exonucleases (2002), Bioconjug. Chem., 13, 1274-1285.
[Deoda 2003] Deoda, A.J.; Singhal, R.S. 5'-Phosphodiesterase (5'-PDE) from germinated barley for hydrolysis of RNA to produce flavour nucleotides (2003), Biores. Technol., 88, 245-250.
[Bowman 2001] Bowman, K.J.; Pla, R.L.; Guichard, Y.; Farmer, P.B.; Jones, G.D. Evaluation of phosphodiesterase I-based protocols for the detection of multiply damaged sites in DNA: the detection of abasic, oxidative and alkylative tandem damage in DNA oligonucleotides (2001), Nucleic Acids Res., 29, E101.
[Kuznetsova 2005] Kuznetsova, E.; Proudfoot, M.; Sanders, S.A.; Reinking, J.; Savchenko, A.; Arrowsmith, C.H.; Edwards, A.M.; Yakunin, A.F. Enzyme genomics: Application of general enzymatic screens to discover new enzymes (2005), FEMS Microbiol. Rev., 29, 263-279.
[Chen 2004] Chen, S.; Yakunin, A.F.; Kuznetsova, E.; Busso, D.; Pufan, R.; Proudfoot, M.; Kim, R.; Kim, S.H. Structural and Functional Characterization of a Novel Phosphodiesterase from Methanococcus jannaschii (2004), J. Biol. Chem., 279, 31854-31862.
[Akamatsu 2007] Akamatsu, K. A novel methodology for characterizing strand-break termini and damaged bases in plasmid DNA exposed to ionizing radiation (2007), Anal. Biochem., 362, 229-235.
[Aoyagi 2006] Aoyagi, H.; Akimoto-Tomiyama, C.; Tanaka, H. Preparation of mixed alginate elicitors with high activity for the efficient production of 5-phosphodiesterase by Catharanthus roseus cells (2006), Biotechnol. Lett., 28, 1567-1571.
[Acosta Maldonado 2008] Acosta Maldonado, P.; de Carvalho Correa, M.; Vargas Becker, L.; Flores, C.; Beatriz Moretto, M.; Morsch, V.; Chitolina Schetinger, M.R. Ectonucleotide pyrophosphatase/phosphodiesterase (E-NPP) and adenosine Ddaminase (ADA) activities in patients with uterine cervix neoplasia (2008), Clin. Biochem., 46, 400-406.
[Ruecker 2007] Ruecker, B.; Almeida, M.E.; Libermann, T.A.; Zerbini, L.F.; Wink, M.R.; Sarkis, J.J. Biochemical characterization of ecto-nucleotide pyrophosphatase/phosphodiesterase (E-NPP, E.C. 3.1.4.1) from rat heart left ventricle (2007), Mol. Cell. Biochem., 306, 247-254.
[Asensio 2007] Asensio, A.C.; Rodriguez-Ferrer, C.R.; Castaneyra-Perdomo, A.; Oaknin, S.; Rotllan, P. Biochemical analysis of ecto-nucleotide pyrophosphatase phosphodiesterase activity in brain membranes indicates involvement of NPP1 isoenzyme in extracellular hydrolysis of diadenosine polyphosphates in central nervous system (2007), Neurochem. Int., 50, 581-590.
[Keppetipola 2007] Keppetipola, N.; Shuman, S. Characterization of the 2,3 cyclic phosphodiesterase activities of Clostridium thermocellum polynucleotide kinase-phosphatase and bacteriophage lambda phosphatase (2007), Nucleic Acids Res., 35, 7721-7732.
[Dhule 2006] Dhule, S.S.; Shetty, P.R.; Iyer, J.L.; Singhal, R.S. Purification and characterization of 5-phosphodiesterase from germinated barley (2006), Process Biochem., 41, 1899-1902.
[Miller 2007] Miller, D.J.; Shuvalova, L.; Evdokimova, E.; Savchenko, A.; Yakunin, A.F.; Anderson, W.F. Structural and biochemical characterization of a novel Mn2+-dependent phosphodiesterase encoded by the yfcE gene (2007), Protein Sci., 16, 1338-1348.
[Singh 2006] Singh, S.K.; Singh, S.S.; Pandey, V.D.; Mishra, A.K. Factors modulating alkaline phosphatase activity in the diazotrophic rice-field cyanobacterium, Anabaena oryzae (2006), World J. Microbiol. Biotechnol., 22, 927-935.
[Keene 2008] Keene, K.L.; Mychaleckyj, J.C.; Smith, S.G.; Leak, T.S.; Perlegas, P.S.; Langefeld, C.D.; Freedman, B.I.; Rich, S.S.; Bowden, D.W.; Sale, M.M. Association of the distal region of the ectonucleotide pyrophosphatase/phosphodiesterase 1 gene with type 2 diabetes in an African-American population enriched for nephropathy (2008), Diabetes, 57, 1057-1062.
[Goldfine 2008] Goldfine, I.D.; Maddux, B.A.; Youngren, J.F.; Reaven, G.; Accili, D.; Trischitta, V.; Vigneri, R.; Frittitta, L. The role of membrane glycoprotein plasma cell antigen 1/ectonucleotide pyrophosphatase phosphodiesterase 1 in the pathogenesis of insulin resistance and related abnormalities (2008), Endocr. Rev., 29, 62-75.
[Santoro 2009] Santoro, N.; Cirillo, G.; Lepore, M.G.; Palma, A.; Amato, A.; Savarese, P.; Marzuillo, P.; Grandone, A.; Perrone, L.; Del Giudice, E.M. Effect of the rs997509 polymorphism on the association between ectonucleotide pyrophosphatase phosphodiesterase 1 and metabolic syndrome and impaired glucose tolerance in childhood obesity (2009), J. Clin. Endocrinol. Metab., 94, 300-305.
[Jonas 2008] Jonas, S.; van Loo, B.; Hyvoenen, M.; Hollfelder, F. A new member of the alkaline phosphatase superfamily with a formylglycine nucleophile: structural and kinetic characterisation of a phosphonate monoester hydrolase/phosphodiesterase from Rhizobium leguminosarum (2008), J. Mol. Biol., 384, 120-136.
[Patel 2009] Patel, S.D.; Habeski, W.M.; Cheng, A.C.; de la Cruz, E.; Loh, C.; Kablaoui, N.M. Quinazolin-4-piperidin-4-methyl sulfamide PC-1 inhibitors: alleviating hERG interactions through structure based design (2009), Bioorg. Med. Chem. Lett., 19, 3339-3343.
[Laddha 2009] Laddha, S.S.; Bhatnagar, S.P. A new therapeutic approach in Parkinsons disease: some novel quinazoline derivatives as dual selective phosphodiesterase 1 inhibitors and anti-inflammatory agents (2009), Bioorg. Med. Chem., 17, 6796-6802.
[Li 2010] Li, Y.; Liu, J.; Hudson, M.; Kim, S.; Hatch, N.E. FGF2 promotes Msx2 stimulated PC-1 expression via Frs2/MAPK signaling (2010), J. Cell. Biochem., 111, 1346-1358.
[Shimizu 2009] Shimizu, K.; Murata, T.; Watanabe, Y.; Sato, C.; Morita, H.; Tagawa, T. Characterization of phosphodiesterase 1 in human malignant melanoma cell lines (2009), Anticancer Res., 29, 1119-1122.
[Cygnar 2009] Cygnar, K.D.; Zhao, H. Phosphodiesterase 1C is dispensable for rapid response termination of olfactory sensory neurons (2009), Nat. Neurosci., 12, 454-462.
[Perego 2011] Perego, P.; Cossa, G.; Tinelli, S.; Corna, E.; Carenini, N.; Gatti, L.; De Cesare, M.; Ciusani, E.; Zunino, F.; Luison, E.; Canevari, S.; Zaffaroni, N.; Beretta, G.L. Role of tyrosyl-DNA phosphodiesterase 1 and inter-players in regulation of tumor cell sensitivity to topoisomerase I inhibition (2011), Biochem. Pharmacol., 83, 27-36.
[Aerts 2011] Aerts, I.; Grobben, B.; Van Ostade, X.; Slegers, H. Cyclic AMP-dependent down regulation of ecto-nucleotide pyrophosphatase/phosphodiesterase 1 (NPP1) in rat C6 glioma (2011), Eur. J. Pharmacol., 654, 1-9.
[Lebedeva 2011] Lebedeva, N.A.; Rechkunova, N.I.; Lavrik, O.I. AP-site cleavage activity of tyrosyl-DNA phosphodiesterase 1 (2011), FEBS Lett., 585, 683-686.
[Banerjee 2010] Banerjee, B.; Roy, A.; Sen, N.; Majumder, H.K. A tyrosyl DNA phosphodiesterase 1 from kinetoplastid parasite Leishmania donovani (LdTdp1) capable of removing topo I-DNA covalent complexes (2010), Mol. Microbiol., 78, 119-137.
[Fehr 2010] Fehr, M.; Baechler, S.; Kropat, C.; Mielke, C.; Boege, F.; Pahlke, G.; Marko, D. Repair of DNA damage induced by the mycotoxin alternariol involves tyrosyl-DNA phosphodiesterase 1 (2010), Mycotoxin Res., 26, 247-256.
[Kaneko 2011] Kaneko, K.; Yamada, C.; Yanagida, A.; Koshu, T.; Umezawa, Y.; Itoh, K.; Hori, H.; Mitsui, T. Differential localizations and functions of rice nucleotide pyrophosphatase/phosphodiesterase isozymes 1 and 3 (2011), Plant Biotechnol., 28, 69-76.
[Lee 2010] Lee, S.Y.; Kim, H.; Hwang, H.J.; Jeong, Y.M.; Na, S.H.; Woo, J.C.; Kim, S.G. Identification of tyrosyl-DNA phosphodiesterase as a novel DNA damage repair enzyme in Arabidopsis (2010), Plant Physiol., 154, 1460-1469.
[Conda-Sheridan 2013] Conda-Sheridan, M.; Reddy, P.V.; Morrell, A.; Cobb, B.T.; Marchand, C.; Agama, K.; Chergui, A.; Renaud, A.; Stephen, A.G.; Bindu, L.K.; Pommier, Y.; Cushman, M. Synthesis and biological evaluation of indenoisoquinolines that inhibit both tyrosyl-DNA phosphodiesterase I (Tdp1) and topoisomerase I (Top1) (2013), J. Med. Chem., 56, 182-200.
[Lebedeva 2012] Lebedeva, N.A.; Rechkunova, N.I.; El-Khamisy, S.F.; Lavrik, O.I. Tyrosyl-DNA phosphodiesterase 1 initiates repair of apurinic/apyrimidinic sites (2012), Biochimie, 94, 1749-1753.
[Lebedeva 2013] Lebedeva, N.A.; Rechkunova, N.I.; Ishchenko, A.A.; Saparbaev, M.; Lavrik, O.I. The mechanism of human tyrosyl-DNA phosphodiesterase 1 in the cleavage of AP site and its synthetic analogs (2013), DNA Repair, 12, 1037-1042.
[Comeaux 2014] Comeaux, E.Q.; van Waardenburg, R.C. Tyrosyl-DNA phosphodiesterase I resolves both naturally and chemically induced DNA adducts and its potential as a therapeutic target (2014), Drug Metab. Rev., 46, 494-507.
[Murai 2012] Murai, J.; Huang, S.Y.; Das, B.B.; Dexheimer, T.S.; Takeda, S.; Pommier, Y. Tyrosyl-DNA phosphodiesterase 1 (TDP1) repairs DNA damage induced by topoisomerases I and II and base alkylation in vertebrate cells (2012), J. Biol. Chem., 287, 12848-12857.
[Traini 2014] Traini, M.; Quinn, C.M.; Sandoval, C.; Johansson, E.; Schroder, K.; Kockx, M.; Meikle, P.J.; Jessup, W.; Kritharides, L. Sphingomyelin phosphodiesterase-like 3A (SMPDL3A) is a novel nucleotide phosphodiesterase regulated by cholesterol in human macrophages (2014), J. Biol. Chem., 289, 32895-32913.
[Lv 2014] Lv, P.C.; Agama, K.; Marchand, C.; Pommier, Y.; Cushman, M. Design, synthesis, and biological evaluation of O-2-modified indenoisoquinolines as dual topoisomerase I-tyrosyl-DNA phosphodiesterase I inhibitors (2014), J. Med. Chem., 57, 4324-4336.
[Nadel 2014] Nadel, Y.; Lecka, J.; Gilad, Y.; Ben-David, G.; Foerster, D.; Reiser, G.; Kenigsberg, S.; Camden, J.; Weisman, G.A.; Senderowitz, H.; Sevigny, J.; Fischer, B. Highly potent and selective ectonucleotide pyrophosphatase/phosphodiesterase I inhibitors based on an adenosine 5-(alpha or gamma)-thio-(alpha,beta- or beta,gamma)-methylenetriphosphate scaffold (2014), J. Med. Chem., 57, 4677-4691.
[Guo 2014] Guo, D.; Dexheimer, T.S.; Pommier, Y.; Nash, H.A. Neuroprotection and repair of 3-blocking DNA ends by glaikit (gkt) encoding Drosophila tyrosyl-DNA phosphodiesterase 1 (TDP1) (2014), Proc. Natl. Acad. Sci. USA, 111, 15816-15820.
[Zakharenko 2015] Zakharenko, A.; Khomenko, T.; Zhukova, S.; Koval, O.; Zakharova, O.; Anarbaev, R.; Lebedeva, N.; Korchagina, D.; Komarova, N.; Vasiliev, V.; Reynisson, J.; Volcho, K.; Salakhutdinov, N.; Lavrik, O. Synthesis and biological evaluation of novel tyrosyl-DNA phosphodiesterase 1 inhibitors with a benzopentathiepine moiety (2015), Bioorg. Med. Chem., 23, 2044-2052 .
[Comeaux 2015] Comeaux, E.Q.; Cuya, S.M.; Kojima, K.; Jafari, N.; Wanzeck, K.C.; Mobley, J.A.; Bjornsti, M.A.; van Waardenburg, R.C. Tyrosyl-DNA phosphodiesterase I catalytic mutants reveal an alternative nucleophile that can catalyze substrate cleavage (2015), J. Biol. Chem., 290, 6203-6214 .
[Li-Zhulanov 2018] Li-Zhulanov, N.S.; Zakharenko, A.L.; Chepanova, A.A.; Patel, J.; Zafar, A.; Volcho, K.P.; Salakhutdinov, N.F.; Reynisson, J.; Leung, I.K.H.; Lavrik, O.I. A novel class of tyrosyl-DNA phosphodiesterase 1 inhibitors that contains the octahydro-2H-chromen-4-ol scaffold (2018), Molecules, 23, E2468 .
[Cuya 2016] Cuya, S.M.; Comeaux, E.Q.; Wanzeck, K.; Yoon, K.J.; van Waardenburg, R.C. Dysregulated human tyrosyl-DNA phosphodiesterase I acts as cellular toxin (2016), Oncotarget, 7, 86660-86674 .
[Rechkunova 2015] Rechkunova, N.; Lebedeva, N.; Lavrik, O. Tyrosyl-DNA phosphodiesterase 1 is a new player in repair of apurinic/apyrimidinic sites (2015), Russ. J. Bioorg. Chem., 41, 474-480 .